EC 1.1.1.346: 2,5-didehydrogluconate reductase (2-dehydro-L-gulonate-forming) (BRENDA)
Reaction: 2-dehydro-L-gulonate + NADP+ = 2,5-didehydro-D-gluconate + NADPH + H+
Class: Oxidoreductases > Acting on the CH-OH group of donors > With NAD+ or NADP+ as acceptor
Synonyms: 2,5-diketo-D-gluconate reductase, 2,5-diketo-D-gluconate reductase I, 2,5-diketo-D-gluconate reductase II, 2,5-diketo-D-gluconate-reductase, 2,5-diketo-D-gluconic acid reductase, 2,5-diketo-D-gluconic acid reductase A, 2,5-DKG reductase, 2,5-DKGR A, 2,5-DKGR B, 2,5-DKGRA, 2,5DKGR, 25DKG reductase, 25DKGR-A, 2KR, AKR5C, CTATCC11996_22452, dkgA, dkgB, Dkr, YqhE, YqhE reductase
BRENDA pathways: ketogluconate metabolism
KEGG pathways: Microbial metabolism in diverse environments; Pentose phosphate pathway
MetaCyc pathways: L-ascorbate biosynthesis VIII (engineered pathway); L-ascorbate degradation IV; ketogluconate metabolism

Protein in Corynebacterium sp.: studied in [Sonoyama 1987, Miller 1987, Khurana 1998, Khurana 2000, Banta 2002a, Banta 2002b, Maremonti 1996]; dkgA (P06632) [Sanli 2004]
Substrates and products in Corynebacterium sp.: 2,5-didehydro-D-gluconate + NADPH + H+ -> 2-dehydro-L-gulonate + NADP+ (100% activity) [Sonoyama 1987]; 5-dehydro-D-fructose + NADPH + H+ -> L-sorbose + NADP+ (isoforms 2,5-diketo-D-gluconate reductase I and II show 150% and 13% activity, respectively, compared to 2,5-didehydro-D-gluconate) [Sonoyama 1987]; no activity with 2-dehydro-L-gulonate, 2-dehydro-D-gluconate, 5-dehydro-D-gluconate, D-fructose, and L-sorbose [Sonoyama 1987]; 2,5-didehydro-D-gluconate + NADPH + H+ <=> 2-dehydro-L-gulonate + NADP+ (a reduction of substrate by NADPH is highly preferred) [Miller 1987]; 2-dehydro-L-gulonate + NADP+ <=> 2,5-didehydro-D-gluconate + NADPH + H+ [Miller 1987]; 5-dehydro-D-fructose + NADPH + H+ -> ? + NADP+ [Miller 1987]; dihydroxyacetone + NADPH + H+ -> ? + NADP+ [Miller 1987]; 2,5-didehydro-D-gluconate + NADPH + H+ -> 2-dehydro-L-gulonate + NADP+ [Khurana 1998, Banta 2002a, Banta 2002b, Sanli 2004, Maremonti 1996]; 2,5-didehydro-D-gluconate + NADPH + H+ -> 2-dehydro-L-gulonate + NADP+ (isoform DKGR B exhibits 66fold higher specific activity toward 2,5-didehydro-D-gluconate than isoform DKGR A) [Khurana 2000]; the wild type enzyme shows no activity with NADH [Banta 2002a]
Cofactors in Corynebacterium sp.: NADPH [Sonoyama 1987, Khurana 1998]; NADPH (dependent on) [Miller 1987, Khurana 2000, Banta 2002a]; NADPH (the enzyme has a preference for NADPH over NADH) [Banta 2002b]; NADH (the enzyme exhibits a preference for NADPH compared to NADH) [Sanli 2004]
Inhibitors (-) in Corynebacterium sp.: Cu2+ (strong inhibition at 0.5 mM) [Miller 1987]; Fe3+ (strong inhibition at 0.5 mM) [Miller 1987]; not inhibited by 2-dehydro-L-gulonate. There is no observed effect on activity by 0.5 mM solutions of Mg2+, Mn2+, Ca2+, or Co2+, 14 mM 2-mercaptoethanol, 1 mM dithiothreitol, or 1 mM EDTA [Miller 1987]; NADP+ (competitive inhibition) [Miller 1987]; Ni2+ (strong inhibition at 0.5 mM) [Miller 1987]; Zn2+ (strong inhibition at 0.5 mM) [Miller 1987]
Ki in Corynebacterium sp.: 0.026 mM for NADP+ (at pH 9.2 and 25°C) [Miller 1987]
KM in Corynebacterium sp.: 0.012 mM for NADPH (isoform 2,5-diketo-D-gluconate reductase I, at pH 7.0 and 30°C) [Sonoyama 1987]; 0.013 mM for NADPH (isoform 2,5-diketo-D-gluconate reductase II, at pH 7.0 and 30°C) [Sonoyama 1987]; 1.8 mM for 2,5-didehydro-D-gluconate (isoform 2,5-diketo-D-gluconate reductase I, at pH 7.0 and 30°C) [Sonoyama 1987]; 13.5 mM for 2,5-didehydro-D-gluconate (isoform 2,5-diketo-D-gluconate reductase II, at pH 7.0 and 30°C) [Sonoyama 1987]; 0.01 mM for NADPH (at pH 6.4 and 25°C) [Miller 1987]; 0.125 mM for NADP+ (at pH 9.2 and 25°C) [Miller 1987]; 26 mM for 2,5-didehydro-D-gluconate (at pH 6.4 and 25°C) [Miller 1987]; 155 mM for 5-dehydro-D-fructose (at pH 6.4 and 25°C) [Miller 1987]; 160 mM for dihydroxyacetone (at pH 6.4 and 25°C) [Miller 1987]; 204 mM for 2-dehydro-L-gulonate (at pH 9.2 and 25°C) [Miller 1987]; 19.78 mM for 2,5-didehydro-D-gluconate (at pH 6.4 and 25°C) [Maremonti 1996]
kcat in Corynebacterium sp.: 8.3 s-1 for 2,5-didehydro-D-gluconate (at pH 6.4 and 25°C) [Miller 1987]; 2.2 s-1 for NADPH (mutant enzyme F22Y/S233T/R235S/R238H/A272G, in 100 mM Bis-Tris, pH 7.0, at 25°C) [Banta 2002b]; 3.3 s-1 for NADPH (mutant enzyme F22Y/A272G, in 100 mM Bis-Tris, pH 7.0, at 25°C) [Banta 2002b]; 7 s-1 for NADPH (mutant enzyme F22Y/K232G/R235G/R238H/A272G, in 100 mM Bis-Tris, pH 7.0, at 25°C) [Banta 2002b]; 7.3 s-1 for NADPH (mutant enzyme K232G/R238H, in 100 mM Bis-Tris, pH 7.0, at 25°C) [Banta 2002b]; 18.3 s-1 for NADPH (mutant enzyme F22Y/K232G/R238H/A272G, in 100 mM Bis-Tris, pH 7.0, at 25°C) [Banta 2002b]; 18.3 s-1 for NADPH (wild type enzyme, in 100 mM Bis-Tris, pH 7.0, at 25°C) [Banta 2002b]
Specific activity in Corynebacterium sp.: 0.0052 µmol/min/mg (crude extract, at pH 6.4 and 25°C) [Miller 1987]; 3.38 µmol/min/mg (after 650fold purification, at pH 6.4 and 25°C) [Miller 1987]; 0.0276 µmol/min/mg (crude extract, at pH 6.4 and 25°C) [Maremonti 1996]; 1.967 µmol/min/mg (after 71.03fold purification, at pH 6.4 and 25°C) [Maremonti 1996]
Localisation in Corynebacterium sp.: cytosol [Miller 1987]
Variants in Corynebacterium sp.: F22Y (the mutation causes a 2.5fold decrease in Km for 2,5-didehydro-D-gluconate whereas the value of kcat remains essentially unchanged) [Khurana 2000]; Q192R (the mutation primarily affects the kcat parameter toward the 2,5-didehydro-D-gluconate substrate, increasing its value approximately 2.5fold, whereas Km is relatively unaffected, or increases slightly) [Khurana 2000]; K233G (the mutant shows decreased NADPH activity and increased NADH activity compared to the wild type enzyme) [Banta 2002a]; K233H (the mutant shows decreased NADPH activity compared to the wild type enzyme and no NADH activity) [Banta 2002a]; K233M (the mutant shows decreased NADPH activity and increased NADH activity compared to the wild type enzyme) [Banta 2002a]; K233Q (the mutant shows wild type NADPH activity and increased NADH activity) [Banta 2002a]; K233R (the mutant shows decreased NADPH activity compared to the wild type enzyme and no NADH activity) [Banta 2002a]; K233S (the mutant shows wild type NADPH activity and increased NADH activity compared to the wild type enzyme) [Banta 2002a]; K233T (the mutant shows wild type NADPH activity and no NADH activity) [Banta 2002a]; R235C (the mutant shows wild type NADPH activity and no NADH activity) [Banta 2002a]; R235D (the mutant shows decreased NADPH activity compared to the wild type enzyme and no NADH activity) [Banta 2002a]; R235E (the mutant shows decreased NADPH activity compared to the wild type enzyme and no NADH activity) [Banta 2002a]; R235G (the mutant shows decreased NADPH activity and increased NADH activity compared to the wild type enzyme) [Banta 2002a]; R235H (the mutant shows wild type NADPH activity and no NADH activity) [Banta 2002a]; R235M (the mutant shows wild type NADPH activity and no NADH activity) [Banta 2002a]; R235N (the mutant shows wild type NADPH activity and no NADH activity) [Banta 2002a]; R235Q (the mutant shows wild type NADPH activity and no NADH activity) [Banta 2002a]; R235S (the mutant shows wild type NADPH activity and no NADH activity) [Banta 2002a]; R235T (the mutant shows wild type NADPH activity and increased NADH activity) [Banta 2002a]; R235Y (the mutant shows reduced NADPH activity compared to the wild type enzyme and no NADH activity) [Banta 2002a]; R238D (the mutant shows no activity with NADPH and NADH) [Banta 2002a]; R238E (the mutant shows no activity with NADPH and increased NADH activity compared to the wild type enzyme) [Banta 2002a]; R238F (the mutant shows wild type NADPH activity and no NADH activity) [Banta 2002a]
Variants in Corynebacterium sp.: R238G (the mutant shows reduced NADPH activity compared to the wild type enzyme and no NADH activity) [Banta 2002a]; R238H (the mutant shows wild type NADPH activity and increased NADH activity) [Banta 2002a]; R238N (the mutant shows reduced NADPH activity and no NADH activity) [Banta 2002a]; R238Q (the mutant shows reduced NADPH activity compared to the wild type enzyme and no NADH activity) [Banta 2002a]; R238Y (the mutant shows reduced NADPH activity and increased NADH activity ompared to the wild type enzyme) [Banta 2002a]; S233E (the mutant shows no activity with NADPH and NADH) [Banta 2002a]; S233K (the mutant shows no activity with NADPH and NADH) [Banta 2002a]; S233M (the mutant shows no activity with NADPH and NADH) [Banta 2002a]; S233N (the mutant shows no activity with NADPH and NADH) [Banta 2002a]; S233T (the mutant shows wild type NADPH activity and no NADH activity) [Banta 2002a]; S233V (the mutant shows no activity with NADPH and NADH) [Banta 2002a]; V234D (the mutant shows wild type NADPH activity and no NADH activity) [Banta 2002a]; V234E (the mutant shows wild type NADPH activity and no NADH activity) [Banta 2002a]; V234I (the mutant shows wild type NADPH activity and no NADH activity) [Banta 2002a]; V234M (the mutant shows wild type NADPH activity and no NADH activity) [Banta 2002a]; V234M/R235C (the mutant shows wild type NADPH activity and no NADH activity) [Banta 2002a]; V234N (the mutant shows wild type NADPH activity and no NADH activity) [Banta 2002a]; V234Q (the mutant shows wild type NADPH activity and no NADH activity) [Banta 2002a]; V234S (the mutant shows decreased NADPH activity compared to the wild type enzyme and no NADH activity) [Banta 2002a]; F22Y/A272G (substrate-binding pocket double mutant with decreased kcat value for NADPH compared to the wild type enzyme) [Banta 2002b]; F22Y/K232G/R235G/R238H/A272G (mutant with wild type kcat value for NADPH) [Banta 2002b]; F22Y/K232G/R235T/R238H/A272G 420 (mutant with decreased kcat value for NADPH compared to the wild type enzyme) [Banta 2002b]; F22Y/K232G/R238H/A272G (mutant with decreased kcat value for NADPH compared to the wild type enzyme) [Banta 2002b]; F22Y/K232G/R238H/A272G (the mutant exhibits activity with NADH that is more than 2 orders of magnitude higher than that of the wild type enzyme and retains a high level of activity with NADPH) [Banta 2002b]; K232G/R238H (mutant with decreased kcat value for NADPH compared to the wild type enzyme) [Banta 2002b]
Variants in Corynebacterium sp.: F22Y/K232G/R238H/A272G (the mutation enhances binding to NADH, while retaining to a large extent the ability to bind NADPH. The mutant is also more stable and can, therefore, be expected to exhibit greater effective activity at elevated temperatures in comparison to the wild type enzyme) [Sanli 2004]
Subunits in Corynebacterium sp.: monomer (1 * 29000, isoform 2,5-diketo-D-gluconate reductase I, SDS-PAGE) [Sonoyama 1987]; monomer (1 * 34000, isoform 2,5-diketo-D-gluconate reductase II, SDS-PAGE) [Sonoyama 1987]; monomer (1 * 34000, SDS-PAGE) [Miller 1987, Banta 2002a]; homotetramer (4 * 35000, SDS-PAGE) [Maremonti 1996]
Molecular weight in Corynebacterium sp.: 29000 Da (1 * 29000, isoform 2,5-diketo-D-gluconate reductase I, SDS-PAGE) [Sonoyama 1987]; 34000 Da (1 * 34000, isoform 2,5-diketo-D-gluconate reductase II, SDS-PAGE) [Sonoyama 1987]; 34000 Da (1 * 34000, SDS-PAGE) [Miller 1987, Banta 2002a]; 35000 Da (gel filtration) [Miller 1987]; 35000 Da (4 * 35000, SDS-PAGE) [Maremonti 1996]; 140000 Da (gel filtration) [Maremonti 1996]
pH optimum in Corynebacterium sp.: 6-7 (isoform 2,5-diketo-D-gluconate reductase I) [Sonoyama 1987]; 6-7.5 (isoform 2,5-diketo-D-gluconate reductase II) [Sonoyama 1987]; 6.4 (for the reduction of 2,5-didehydro-D-gluconate) [Miller 1987]; 9.2 (for the oxidation of 2-dehydro-L-gulonate) [Miller 1987]
pH range in Corynebacterium sp.: 5-8 (for the reduction of 2,5-didehydro-D-gluconate) [Miller 1987]
Temperature optimum in Corynebacterium sp.: 40 °C (isoform 2,5-diketo-D-gluconate reductase I) [Sonoyama 1987]
pI in Corynebacterium sp.: 4.1 (isoform 2,5-diketo-D-gluconate reductase II, isoelectric focusing) [Sonoyama 1987]; 4.3 (isoform 2,5-diketo-D-gluconate reductase I, isoelectric focusing) [Sonoyama 1987]; 4.4 (isoelectric focusing) [Miller 1987]; 4.7 (isoelectric focusing) [Maremonti 1996]
pH stability in Corynebacterium sp.: 5-7 (when isoform I is incubated at different pH values for 3 h at 30°C, the remaining activity is about 29% of the original level at pH 5.0, about 65% at pH 6.0 and about 51% at pH 7.0) [Sonoyama 1987]
Thermal stability in Corynebacterium sp.: 38 °C (temperature stability of isoform 2,5-diketo-D-gluconate reductase I is measured by storing the enzyme in 0.1 M Tris-HC1 buffer (pH 7.0) for 1 h. The activity of the enzyme decreases gradually with temperature from 0°C to 27°C, falls rapidly above 27°C, and is lost completely at about 38°C. The remaining activity at 27°C is about 77% of that at 0°C) [Sonoyama 1987]; 40-80 °C (after approximately 10 min of deactivation, enzyme activity attains a constant value, independently of deactivation temperature (40-80°C). This value corresponds to the 30% of native activity) [Maremonti 1996]
Storage in Corynebacterium sp.: -70°C, 2 mg/ml enzyme in 20 mM Tris-HC1 (pH 7.5), 6 months, the enzyme remains stable [Miller 1987]; 4°C, enzyme solution at pH 6.5-7.5, at least 2 months, the enzyme remains stable [Miller 1987]
Crystal structure in Corynebacterium sp.: in complex with NADPH, hanging drop vapor diffusion method, using 1 M sodium phosphate, 1 M potassium phosphate, 100 mM HEPES buffer, pH 7.0, at 4°C [Khurana 1998]; mutant enzyme F22Y/K232G/R238H/A272G in complex with NADH, hanging drop vapor diffusion method, using 1.5 M lithium sulfate and 0.1 M Na HEPES (pH 7.5), at 22°C [Sanli 2004]
Cloning in Corynebacterium sp.: expressed in in Acetobacter cerinus strain IFO 3263 [Khurana 1998]; mutant enzymes are expressed in Escherichia coli JM109 cells [Banta 2002a]
Purification in Corynebacterium sp.: ammonium sulfate precipitation, DEAE-Sepharose column chromatography, and Amicon Matrix Gel Red A gel filtration [Sonoyama 1987]; DEAE-cellulose column chromatography, Cibacron blueF 3GA affinity column chromatography, and and TSK gel filtration [Miller 1987]; DEAE cellulose resin column chromatography, gel filtration [Banta 2002a]; DEAE-Sephacel column chromatography and Cibacron blue 3GA column chromatography [Maremonti 1996]
Names used in Corynebacterium sp.: 2,5-diketo-D-gluconate reductase I (isoform) [Sonoyama 1987]; 2,5-diketo-D-gluconate reductase II (isoform) [Sonoyama 1987]; 2,5-diketo-D-gluconate reductase [Miller 1987, Khurana 2000]; 2,5-DKG reductase [Miller 1987, Banta 2002a, Banta 2002b, Maremonti 1996]; 2,5-diketo-D-gluconic acid reductase A [Khurana 1998, Banta 2002a]; 2,5-DKGR A [Khurana 1998]; AKR5C [Khurana 1998, Banta 2002a]; 2,5-DKGR A (isoform) [Khurana 2000]; 2,5-DKGR B (isoform) [Khurana 2000]; 2,5-diketo-D-gluconic acid reductase [Banta 2002b, Maremonti 1996]; 2,5-diketo-D-gluconic acid reductase A (isoform) [Sanli 2004]; 2,5-DKGRA (isoform) [Sanli 2004]

Protein in Escherichia coli: dkgA (Q46857) [Yum 1999]; studied in [Habrych 2002]
Substrates and products in Escherichia coli: 2,5-didehydro-D-gluconate + NADPH + H+ -> 2-dehydro-L-gulonate + NADP+ (NADPH is the preferred electron donor) [Yum 1999]; 2-keto-D-gluconate, 2-keto-L-gulonate, 5-keto-D-gluconate, D-fructose, and L-sorbose are inactive when assayed at pH 6.0 in the presence of NADH or NADPH [Yum 1999]; ethyl 2-acetylpent-4-enoate + NADPH + H+ -> ethyl (2R)-2-[(1S)-1-hydroxyethyl]pent-4-enoate + NADP+ (250% activity compared to ethyl 2-methylacetoacetate) [Habrych 2002]; ethyl 2-ethyl-3-oxobutanoate + NADPH + H+ -> ethyl (2R,3S)-2-ethyl-3-hydroxybutanoate + NADP+ (120% activity compared to ethyl 2-methylacetoacetate) [Habrych 2002]; ethyl 2-methylacetoacetate + NADH + H+ -> ethyl (2R)-methyl-(3S)-hydroxybutanoate + NAD+ (7% activity with NADH compared to NADPH) [Habrych 2002]; ethyl 2-methylacetoacetate + NADPH + H+ -> ethyl (2R)-methyl-(3S)-hydroxybutanoate + NADP+ [Habrych 2002]; ethyl acetoacetate + NADPH + H+ -> ethyl (3S)-3-hydroxybutanoate + NADP+ (53% activity compared to ethyl 2-methylacetoacetate) [Habrych 2002]
Cofactors in Escherichia coli: NADPH (dependent on) [Habrych 2002]
KM in Escherichia coli: 3.1 mM for ethyl 2-methylacetoacetate (at pH 7.0 and 30°C) [Habrych 2002]
kcat in Escherichia coli: 2.6 s-1 for ethyl 2-methylacetoacetate (at pH 7.0 and 30°C) [Habrych 2002]
Specific activity in Escherichia coli: 6.3 µmol/min/mg (purified enzyme, at pH 7.0 and 30°C) [Habrych 2002]
Function in Escherichia coli: metabolism (the enzyme reduces 2,5-didehydro-D-gluconate, a key step in the microbial synthesis of vitamin C) [Habrych 2002]
Subunits in Escherichia coli: monomer (1 * 29000, SDS-PAGE) [Yum 1999]; monomer (1 * 31003, calculated from amino acid sequence) [Yum 1999]; x * 31800, estimated from SDS-PAGE [Habrych 2002]
Molecular weight in Escherichia coli: 29000 Da (1 * 29000, SDS-PAGE) [Yum 1999]; 30000 Da (gel filtration) [Yum 1999]; 31003 Da (1 * 31003, calculated from amino acid sequence) [Yum 1999]; 31800 Da (x * 31800, estimated from SDS-PAGE) [Habrych 2002]
pH optimum in Escherichia coli: 7.5 [Yum 1999]
pI in Escherichia coli: 5.9 (isoelectric focusing) [Habrych 2002]
Storage in Escherichia coli: 4°C, potassium buffer, several weeks, no loss of activity [Habrych 2002]
Purification in Escherichia coli: Ni-NTA column chromatography [Yum 1999]; ammonium sulfate precipitation, DEAE-Sepharose column chromatography, Matrex Red-A column chromatography, Sephacryl S-200 gel filtration, and hypatite C cholumn chromatography [Habrych 2002]
Names used in Escherichia coli: 2,5-diketo-D-gluconate reductase [Yum 1999, Habrych 2002]; 2,5-diketo-D-gluconate-reductase [Yum 1999]; 25DKGR-A [Yum 1999]; dkgA [Yum 1999]; dkgB [Yum 1999]; YqhE [Yum 1999, Habrych 2002]; YqhE reductase [Yum 1999]; 2,5-DKG reductase [Habrych 2002]

Protein in Corynebacterium glutamicum: studied in [Kaswurm 2013]
Natural substrates and products in Corynebacterium glutamicum: 2-dehydro-L-gulonate + NADP+ -> 2,5-didehydro-D-gluconate + NADPH + H+ [Kaswurm 2013]
Cofactors in Corynebacterium glutamicum: NADP+ [Kaswurm 2013]; NADPH [Kaswurm 2013]
Specific activity in Corynebacterium glutamicum: 0.188 µmol/min/mg (recombinant enzyme, expressed in Lactococcus lactis strain NZ3900 from plasmid pVK51dkr induced in pH-regulated cultivation, pH 6.5, 22°C) [Kaswurm 2013]; 0.191 µmol/min/mg (recombinant enzyme, expressed in Lactococcus lactis strain NZ3900 from plasmid pVK51dkr induced in not-pH-regulated cultivation, pH 6.5, 22°C) [Kaswurm 2013]; 0.232 µmol/min/mg (recombinant enzyme, expressed in Lactobacillus plantarum strain TLG02 from plasmid pSIP603dkr induced in not-pH-regulated cultivation, pH 6.5, 22°C) [Kaswurm 2013]; 0.243 µmol/min/mg (recombinant enzyme, expressed in Lactobacillus plantarum strain TLG02 from plasmid pSIP609dkr induced in not-pH-regulated cultivation, pH 6.5, 22°C) [Kaswurm 2013]; 0.264 µmol/min/mg (recombinant enzyme, expressed in Lactobacillus plantarum strain TLG02 from plasmid pSIP603dkr induced in pH-regulated cultivation, pH 6.5, 22°C) [Kaswurm 2013]; 0.308 µmol/min/mg (recombinant enzyme, expressed in Lactobacillus plantarum strain TLG02 from plasmid pSIP609dkr induced in pH-regulated cultivation, pH 6.5, 22°C) [Kaswurm 2013]
Function in Corynebacterium glutamicum: metabolism (2,5-DKG reductase catalyses the stereospecific reduction of 2,5-diketo-D-gluconic acid (2,5-DKG) at position C-5 to 2-keto-L-gulonic acid (2-KLG), a key intermediate in the production of L-ascorbic acid) [Kaswurm 2013]; physiological function (the enzyme catalyses the reduction of 2,5-diketo-D-gluconic acid to 2-keto-L-gulonic acid, a direct precursor (lactone) of L-ascorbic acid (vitamin C). This reaction is an essential step in the biocatalytic production of the food supplement vitamin C from D-glucose or D-gluconic acid) [Kaswurm 2013]
Variants in Corynebacterium glutamicum: establishment of an efficient process for 2,5-DKG reductase production that also satisfies food safety requirements. Food grade variants of the Lactobacillales based expression systems pSIP (Lactobacillus plantarum) and NICE (Lactococcus lactis) are evaluated with regard to their effictiveness to produce 2,5-DKG reductase from Corynebacterium glutamicum, overview. Lactobacillus plantarum/pSIP609 is an interesting alternative to Escherichia coli expression systems for industrial 2,5-DKG reductase production. Highest production levels of 2,5-DKG reductase are obtained with the system Lactobacillus plantarum/pSIP609, resulting in 104 U/l without pH regulation and 262 U/l with pH control at pH 6.5 [Kaswurm 2013]
Subunits in Corynebacterium glutamicum: x * 31000, recombinant enzyme, SDS-PAGE [Kaswurm 2013]
pH optimum in Corynebacterium glutamicum: 6.5 (assay at) [Kaswurm 2013]
Temperature optimum in Corynebacterium glutamicum: 22 °C (assay at room temperature) [Kaswurm 2013]
Cloning in Corynebacterium glutamicum: gene dkr, recombinant expression in Lactococcus lactis strain NZ3900, and Lactobacillus plantarum strains WCFS1 and TLG02, cloning in Escherichia coli strains MB2159 and NEB 5-alpha, expression method evaluation [Kaswurm 2013]
Application in Corynebacterium glutamicum: synthesis (2,5-DKG reductase is an integral part of several industrial processes designed to synthesize 2-dehydro-L-gulonate based on the 2,5-diketo-D-gluconic acid pathway) [Kaswurm 2013]
Names used in Corynebacterium glutamicum: 2,5-diketo-D-gluconic acid reductase [Kaswurm 2013]; 2,5-DKG reductase [Kaswurm 2013]; Dkr [Kaswurm 2013]

Protein in Brevibacterium ketosoreductum: studied in [Yum 1998]
Substrates and products in Brevibacterium ketosoreductum: 2,5-didehydro-D-gluconate + NADPH + H+ -> 5-dehydro-D-gluconate + NADP+ (100% activity) [Yum 1998]; 2-dehydro-D-gluconate + NADPH + H+ -> D-gluconate + NADP+ (11.8% activity compared to 2,5-didehydro-D-gluconate) [Yum 1998]; 2-dehydro-L-gulonate + NADPH + H+ -> L-idonate + NADP+ (10.8% activity compared to 2,5-didehydro-D-gluconate) [Yum 1998]; no activity with D-gluconate, D-fructose, L-sorbose, and 5-dehydro-D-gluconate [Yum 1998]
Cofactors in Brevibacterium ketosoreductum: NADPH [Yum 1998]
KM in Brevibacterium ketosoreductum: 0.01 mM for NADPH (at pH 6.4 and 30°C) [Yum 1998]; 5 mM for 2,5-didehydro-D-gluconate (at pH 6.4 and 30°C) [Yum 1998]
Specific activity in Brevibacterium ketosoreductum: 0.07 µmol/min/mg (crude extract, at pH 6.4 and 30°C) [Yum 1998]; 22.2 µmol/min/mg (after 317fold purification, at pH 6.4 and 30°C) [Yum 1998]
Subunits in Brevibacterium ketosoreductum: homodimer (2 * 35000, SDS-PAGE) [Yum 1998]
Molecular weight in Brevibacterium ketosoreductum: 35000 Da (2 * 35000, SDS-PAGE) [Yum 1998]; 72000 Da (gel filtration) [Yum 1998]
pH optimum in Brevibacterium ketosoreductum: 6 [Yum 1998]
pI in Brevibacterium ketosoreductum: 4.7 (isoelectric focusing) [Yum 1998]
pH stability in Brevibacterium ketosoreductum: 5.2-10 (after 2 h incubation at 30°C, the remaining activity is about 35% of the original level at pH 8.4, and no remaining activity is observed below pH 5.1 and 10.0. The enzyme is stable from pH 6.0 to 7.5) [Yum 1998]
Purification in Brevibacterium ketosoreductum: ammonium sulfate precipitation, DEAE Toyopearl column chromatography and phenyl Toyopearl column chromatography, Blue Sepharose column chromatography and Sephacryl S-200 gel filtration [Yum 1998]
Names used in Brevibacterium ketosoreductum: 25DKG reductase [Yum 1998]; 2KR [Yum 1998]

Protein in Comamonas testosteroni: studied in [Chen 2015]
Natural substrates and products in Comamonas testosteroni: 2-dehydro-L-gulonate + NADP+ -> 2,5-didehydro-D-gluconate + NADPH + H+ [Chen 2015]; the enzyme catalyzes degradation of estradiol, oestrone, testosterone, and methyltestosterone, overview [Chen 2015]
Cofactors in Comamonas testosteroni: NADP+ [Chen 2015]
Function in Comamonas testosteroni: evolution (the enzyme belongs to the AKR superfamily, monomeric (alpha/beta) 8-barrel proteins which bind NAD(P)(H) to metabolize an array of substrates) [Chen 2015]; malfunction (compared to the wild-type, the knockout mutation of the endogenous 2,5DKR gene results in lower degradation of estradiol and methyltestosterone but has no effct on degradation of estrone and testosterone. Cell growth on ethanol, oestrone, estradiol, testosterone or methyltestosterone is reduced in the mutant strain compared to the wild-type) [Chen 2015]; three consensus sequences of the AKR superfamily are found as GxxxxDxAxxY, LxxxGxxxPxxGxG and LxxxxxxxxxDxxxxH. GxxxxDxAxxY is the active site, LxxxGxxxPxxGxG is the cofactor-binding site for NAD(P)(H), and LxxxxxxxxxDxxxxH is required for supporting the 3D structure [Chen 2015]
Expression in Comamonas testosteroni: up-regulated (the enzyme expression is significantly induced by estrone, estradiol, and methyltestosterone, and slightly by progesterone, but not by testosterone) [Chen 2015]
Variants in Comamonas testosteroni: construction of enzyme gene knockout mutant M-AKR, that shows decreased degradation activity with testosterone, estradiol, oestrone, and methyltestosterone compared to the wild-type enzyme. Compared to the wild-type, the mutation of the endogenous 2,5DKR gene results in lower degradation of estradiol and methyltestosterone but has no effct on degradation of estrone and testosterone [Chen 2015]
Subunits in Comamonas testosteroni: x * 39400, about, sequence calculation, x * 41600, recombinant His-tagged enzyme, SDS-PAGE [Chen 2015]
Cloning in Comamonas testosteroni: gene CTATCC11996_22452, genetic organization, DNA and amino acid sequence determination and analysis, sequence comparisons and phylogenetic analysis and tree, recombinant overexpression of His-tagged enzyme in Escherichia coli strain BL21(DE3) [Chen 2015]
Purification in Comamonas testosteroni: recombinant His-tagged enzyme from Escherichia coli strain BL21(DE3) by nickel affinity chromatography [Chen 2015]
Names used in Comamonas testosteroni: 2,5-diketo-D-gluconic acid reductase [Chen 2015]; 2,5DKGR [Chen 2015]; CTATCC11996_22452 [Chen 2015]

Protein in Corynebacterium sp. SHS 0007: studied in [Sonoyama 1987]
Substrates and products in Corynebacterium sp. SHS 0007: 2,5-didehydro-D-gluconate + NADPH + H+ -> 2-dehydro-L-gulonate + NADP+ (100% activity) [Sonoyama 1987]; no activity with 2-dehydro-L-gulonate, 2-dehydro-D-gluconate, 5-dehydro-D-gluconate, D-fructose, and L-sorbose [Sonoyama 1987]

Protein in Comamonas testosteroni ATCC 11996: studied in [Chen 2015]
Natural substrates and products in Comamonas testosteroni ATCC 11996: 2-dehydro-L-gulonate + NADP+ -> 2,5-didehydro-D-gluconate + NADPH + H+ [Chen 2015]; the enzyme catalyzes degradation of estradiol, oestrone, testosterone, and methyltestosterone, overview [Chen 2015]

Protein in Brevibacterium ketosoreductum ATCC 21914: studied in [Yum 1998]
Substrates and products in Brevibacterium ketosoreductum ATCC 21914: no activity with D-gluconate, D-fructose, L-sorbose, and 5-dehydro-D-gluconate [Yum 1998]

Protein in Corynebacterium sp. ATCC 31090: studied in [Miller 1987]
Substrates and products in Corynebacterium sp. ATCC 31090: 2,5-didehydro-D-gluconate + NADPH + H+ <=> 2-dehydro-L-gulonate + NADP+ (a reduction of substrate by NADPH is highly preferred) [Miller 1987]

Protein in Corynebacterium glutamicum DSM 20301: studied in [Kaswurm 2013]
Natural substrates and products in Corynebacterium glutamicum DSM 20301: 2-dehydro-L-gulonate + NADP+ -> 2,5-didehydro-D-gluconate + NADPH + H+ [Kaswurm 2013]

Protein in Escherichia coli BL21-(DE3): studied in [Habrych 2002]

References:
[Yum 1998] Yum, D-Y.; Bae, S-S.; Pan, J-G. Purification and characterization of the 2-ketoaldonate reductase from Brevibacterium ketosoreductum ATCC21914 (1998), Biosci. Biotechnol. Biochem., 62, 154-156.
[Sonoyama 1987] Sonoyama, T.; Kobayashi, K. Purification and properties of two 2,5-diketo-D-gluconate reductases from a mutant strain derived from Corynebacterium sp (1987), J. Ferment. Technol., 65, 311-317.
[Miller 1987] Miller, J.V.; Estell, D.A.; Lazarus, R.A. Purification and characterization of 2,5-diketo-D-gluconate reductase from Corynebacterium sp (1987), J. Biol. Chem., 262, 9016-9020.
[Khurana 1998] Khurana, S.; Powers, D.B.; Anderson, S.; Blaber, M. Crystal structure of 2,5-diketo-D-gluconic acid reductase A complexed with NADPH at 2.1 A resolution (1998), Proc. Natl. Acad. Sci. USA, 95, 6768-6773.
[Yum 1999] Yum, D.Y.; Lee, B.Y.; Pan, J.G. Identification of the yqhE and yafB genes encoding two 2,5-diketo-D-gluconate reductases in Escherichia coli (1999), Appl. Environ. Microbiol., 65, 3341-3346.
[Khurana 2000] Khurana, S.; Sanli, G.; Powers, D.B.; Anderson, S.; Blaber, M. Molecular modeling of substrate binding in wild-type and mutant Corynebacteria 2,5-diketo-D-gluconate reductases (2000), Proteins, 39, 68-75.
[Banta 2002a] Banta, S.; Swanson, B.A.; Wu, S.; Jarnagin, A.; Anderson, S. Alteration of the specificity of the cofactor-binding pocket of Corynebacterium 2,5-diketo-D-gluconic acid reductase A (2002), Protein Eng., 15, 131-140.
[Banta 2002b] Banta, S.; Swanson, B.A.; Wu, S.; Jarnagin, A.; Anderson, S. Optimizing an artificial metabolic pathway: engineering the cofactor specificity of Corynebacterium 2,5-diketo-D-gluconic acid reductase for use in vitamin C biosynthesis (2002), Biochemistry, 41, 6226-6236.
[Habrych 2002] Habrych, M.; Rodriguez, S.; Stewart, J.D. Purification and identification of an Escherichia coli beta-keto ester reductase as 2,5-diketo-D-gluconate reductase YqhE (2002), Biotechnol. Prog., 18, 257-261.
[Sanli 2004] Sanli, G.; Banta, S.; Anderson, S.; Blaber, M. Structural alteration of cofactor specificity in Corynebacterium 2,5-diketo-D-gluconic acid reductase (2004), Protein Sci., 13, 504-512.
[Maremonti 1996] Maremonti, M.; Greco Jr., G.; Wichmann, R. Characterisation of 2,5-diketo-D-gluconic acid reductase from Corynebacterium sp. (1996), Biotechnol. Lett., 18, 845-850.
[Kaswurm 2013] Kaswurm, V.; Nguyen, T.T.; Maischberger, T.; Kulbe, K.D.; Michlmayr, H. Evaluation of the food grade expression systems NICE and pSIP for the production of 2,5-diketo-D-gluconic acid reductase from Corynebacterium glutamicum (2013), AMB Express, 3, 7-17 .
[Chen 2015] Chen, Y.; Ji, W.; Zhang, H.; Zhang, X.; Yu, Y. Cloning, expression and characterization of a putative 2,5-diketo-D-gluconic acid reductase in Comamonas testosteroni (2015), Chem. Biol. Interact., 234, 229-235 .